A KEGG ortholog group

## Pathways
  Renin-angiotensin system (map04614)
  Pancreatic secretion (map04972)
  Protein digestion and absorption (map04974)

## Functional classification
  KEGG Orthology (KO) > Brite Hierarchies > Protein families: metabolism > Peptidases and inhibitors
  Enzymes > 3. Hydrolases > 3.4  Acting on peptide bonds (peptidases) > 3.4.17  Metallocarboxypeptidases > 3.4.17.1  carboxypeptidase A
  Peptidases and inhibitors > Metallo peptidases > Family M14: carboxypeptidase A family

Name of this ortholog: carboxypeptidase A3
KEGG ortholog K08780
Symbol: CPA3
EC: 3.4.17.1

## Genes in model organisms
  Homo sapiens (human): CPA3
  Mus musculus (house mouse): Cpa3
  Rattus norvegicus (rat): Cpa3

## Cross-references
  GO: 0004181

## References
  Whitcomb DC and Lowe ME. Human pancreatic digestive enzymes. Dig Dis Sci 52:1-17 (2007) doi:10.1007/s10620-006-9589-z
  Reynolds DS et al. Cloning of cDNAs that encode human mast cell carboxypeptidase A, and comparison of the protein with mouse mast cell carboxypeptidase A and rat pancreatic  carboxypeptidases. Proc Natl Acad Sci U S A 86:9480-4 (1989) PMID:2594780
